A drug

Properties
* Formula: C12H12I3N2O2. Na
* Exact mass: 619.7931
* Mol weight: 619.94

Efficacy
* Diagnostic aid (radiopaque medium)

Name of this drug: Ipodate sodium (USAN)
KEGG drug D01015
Also called: Sodium iopodate (JAN); Oragrafin sodium (TN)

Classification
* Anatomical Therapeutic Chemical (ATC) classification > V VARIOUS > V08 CONTRAST MEDIA > V08A X-RAY CONTRAST MEDIA, IODINATED > V08AC Watersoluble, hepatotropic X-ray contrast media > V08AC08 Sodium iopodate

Comment
* ATC code: V08AC08

Cross-references
* CAS: 1221-56-3
* PubChem: 7848078
* ChEBI: 5953
* LigandBox: D01015
* NIKKAJI: J7.462D
